Organism: Plasmodium falciparum 3D7
Source: Malaria Parasite Metabolic Pathways (MPMP)

Proteins in the map:
- Aly: PF3D7_0615700 (tho complex subunit 4, putative)
- CBC: PF3D7_0415500 (nuclear cap-binding protein subunit 2, putative)
- NXT: PF3D7_1412300 (nuclear transport factor 2, putative)
- TAP: PF3D7_0503300 (serine/arginine-rich splicing factor 12)
- UAP56 (EC 3.6.4.13): PF3D7_0209800 (ATP-dependent RNA helicase UAP56)

The pathway described above is: Bulk mRNA transport through the nuclear pore

Category: Physiology > Transport through the nuclear pore
